Category: Cancer of Head
Organism: Homo sapiens
Source: DisGeNet, disease

Members (24):
- APOBEC3B, AREG, BAP1, BCL2, BCL2L1, CEBPA, CSF3, DPYD, EGFR, FAT1, GPX1, GRP, MAL, MAPK1, MAPK3, PRAME, RAD51, RARB, STAT6, TGFA, TYMS, UROD, VEGFA, XRCC3